Organism: Homo sapiens

Regulation collected from pathway and interaction resources:
1. FOXP3 (Forkhead box protein P3) regulates transcription of [this gene product] [HTRIdb; PMID 20554955]
2. hsa-miR-148a targets the mRNA of [this gene product] [miRTarBase; PMID 36544657]

Intercellular roles and location: adhesion, cell adhesion, cell surface, cell surface ligand, ecm, ligand, plasma membrane, secreted

Target: CNTN4
Identifier: Q8IWV2
Protein name: Contactin-4